# ITGA7-ITGB1-CD151 complex

Organism: Homo sapiens

## Subunits
CD151 antigen (CD151, UniProt P48509). Essential for the proper assembly of the glomerular and tubular basement membranes in kidney.
Integrin alpha-7 (ITGA7, UniProt Q13683). Integrin alpha-7/beta-1 is the primary laminin receptor on skeletal myoblasts and adult myofibers. During myogenic differentiation, it may induce changes in the shape and mobility of myoblasts, and facilitate their localization at laminin-rich sites of secondary fiber formation. It is involved in the maintenance of the myofibers cytoarchitecture as well as for their anchorage, viability and functional integrity. Isoform Alpha-7X2B and isoform Alpha-7X1B promote myoblast migration on laminin 1 and laminin 2/4, but isoform Alpha-7X1B is less active on laminin 1 (In vitro). Acts as Schwann cell receptor for laminin-2. Acts as a receptor of COMP and mediates its effect on vascular smooth muscle cells (VSMCs) maturation (By similarity). Required to promote contractile phenotype acquisition in differentiated airway smooth muscle (ASM) cells.
Integrin beta-1 (ITGB1, UniProt P05556)